# RHBDF2
Organism: Homo sapiens
Protein name: Inactive rhomboid protein 2

Ligands in cell-cell communication lists:
ADAM17 (Disintegrin and metalloproteinase domain-containing protein 17): listed by CellTalkDB, LIANA consensus; PMID 28104813